MNXR180407: UTP--glucose-1-phosphate uridylyltransferase.

Reaction: 50 diphosphate (MNXM11) + 50 Uracil Diphosphate (MNXM722397) + Starch (MNXM725905) = 50 alpha-D-glucose 1-phosphate (MNXM1364214) + 50 Uracil Triphosphate (MNXM722400)
Not balanced or not checked.
EC numbers: 2.7.7.9 (UTP--glucose-1-phosphate uridylyltransferase)

The same reaction in each source database:
- ModelSEED rxn33895 (UTP--glucose-1-phosphate uridylyltransferase.; JM_Cre_173): 50 Glucose-1-phosphate + 50 Uracil Triphosphate = 50 PPi + Starch + 50 Uracil Diphosphate
